Hedgehog
Source: NetPath, through Pathway Commons. Organism: Homo sapiens.
Genes (36): ARRB2, BOC, CDK8, CDON, CREBBP, CTNNB1, DHH, DYRK1A, GAS1, GLI1, GLI2, GLI3, GRK2, HHAT, HHIP, IHH, KIF27, KIF7, MED1, MED12, MED23, MED6, NR2E1, PRKACA, PTCH1, PTCH2, SAP18, SDC2, SHH, SIN3A, SKI, SMAD1, SMO, STK36, SUFU, YWHAE
These relations were computed from reaction records, so a cited paper may support only one of the underlying steps.

Relations between its molecules:
GRK2 changes the state of SMO [PMID 14614827, 14636583, 15618519, 15691767, 16516476, 16630821 and 12 more].
HHAT changes the state of SHH [PMID 7891723, 8824192, 9593755, 10984056, 11017805, 11486055 and 17 more].
DYRK1A controls phosphorylation of GLI1 [PMID 12138125, 26190112, 26843621, 28562331, 28735864].
GRK2 controls phosphorylation of SMO [PMID 15618519, 16516476, 19081070, 19147008, 19211052, 19853559].
PRKACA controls phosphorylation of GLI1 [PMID 16293631, 16421275, 16705181, 17283082, 19056373, 19081070 and 2 more]; GLI3 [PMID 10693759, 16371461, 16611981, 16705181, 17102630, 17283082 and 8 more].
Found in complexes with one another: CDK8, MED1, MED12, MED23, MED6 [PMID 8710870, 9637681, 9734358, 9989412, 10024883, 10198638 and 21 more].
Found in complexes with one another: PTCH1, SHH.
Found in complexes with one another: PTCH1, SMO.
Found in complexes with one another: SAP18, SIN3A, SUFU [PMID 9150135, 9651585, 11784859, 12453419, 16449650].
Found in complexes with one another: GLI2, SMAD1.
Found in complexes with one another: KIF27, KIF7.
ARRB2 interacts with SMO [PMID 15618519, 16908539, 23877428].
Each of BOC, CDON interacts with SHH [PMID 16647304].
CDK8 interacts with GLI3 [PMID 17000779].
CREBBP interacts with GLI3 [PMID 10075717, 17000779, 32238831].
CTNNB1 interacts with GLI1 [PMID 19329935].
DHH interacts with HHIP [PMID 10050855, 11435703, 19561609, 19561611]; PTCH1 [PMID 8906787, 9811851]; PTCH2 [PMID 9811851].
DYRK1A interacts with GLI1 [PMID 12138125].
GAS1 interacts with SHH [PMID 11572986].
GLI1 interacts with SAP18, SIN3A [PMID 11960000]; STK36 [PMID 10806483, 25241761]; SUFU [PMID 10559945, 10564661, 11960000, 12068298, 12426310, 19371734 and 13 more]; YWHAE [PMID 19996099].
GLI2 interacts with KIF7 [PMID 19549984, 19592253, 19666503, 33961781, 35140242]; NR2E1 [PMID 19505455]; SKI [PMID 12435627]; STK36 [PMID 10806483]; SUFU [PMID 10564661, 12068298, 19371734, 33961781, 35140242]; YWHAE [PMID 19996099].
GLI3 interacts with KIF27 [PMID 19549984]; KIF7 [PMID 19549984, 35140242]; MED1, MED12, MED23, MED6 [PMID 17000779]; SKI [PMID 12435627]; STK36 [PMID 10806483, 25241761]; SUFU [PMID 10564661, 19371734, 24311597, 29515120, 35140242]; YWHAE [PMID 19996099].
GRK2 interacts with PTCH1 [PMID 19502428, 26885983, 31253779].
HHIP interacts with IHH, SHH [PMID 10050855, 11435703, 19561609].
IHH interacts with PTCH1, PTCH2 [PMID 9811851].
NR2E1 interacts with SMAD1 [PMID 19505455].
PTCH1 interacts with SHH [PMID 9811851, 16282375, 19561609, 29954986, 29995851, 30139912 and 1 more]; SMO [PMID 8906787, 9811851, 11278759, 19561609].
PTCH2 interacts with SHH, SMO [PMID 9811851].
SAP18 interacts with SUFU [PMID 11960000, 14611647, 17002296].
SDC2 interacts with SHH [PMID 11959830].
SHH interacts with SMO [PMID 8906787, 19561609].
STK36 interacts with SUFU [PMID 10806483, 25241761].